kaempferol
Rattus norvegicus, Comparative Toxicogenomics Database, MeSH C006552

Kaempferol binds to protein:
- Esr1, Esr2 (PMID 19913605)
- Afp (PMID 23013281)

Kaempferol results in increased expression of mRNA:
- Cyp1a2 (PMID 18421621)
- Hmox1 (PMID 19265714)

Kaempferol results in increased activity of protein:
- Mapk1, Mapk3 (PMID 19265714)

Kaempferol results in increased expression of protein:
- Hmox1 (PMID 16303981)

Kaempferol results in increased secretion of protein:
- Ins1 (PMID 30445784)

Kaempferol results in decreased phosphorylation of protein:
- Pdgfrb (PMID 16041643)

Kaempferol results in decreased activity of protein:
- SLCO1B1 (PMID 32259555)

Interactions in context:
- kaempferol inhibits the reaction [Chlorpyrifos results in decreased activity of ACHE protein] (PMID 30497708)
- [kaempferol co-treated with 2-(4-morpholinyl)-8-phenyl-4H-1-benzopyran-4-one] inhibits the reaction [Oxygen deficiency results in increased phosphorylation of AKT1 protein] (PMID 36940862)
- kaempferol inhibits the reaction [Oxygen deficiency results in increased expression of AKT1 mRNA] (PMID 36940862, 37923178)
- kaempferol inhibits the reaction [Oxygen deficiency results in increased expression of AKT1 protein] (PMID 37923178)
- kaempferol inhibits the reaction [Oxygen deficiency results in increased phosphorylation of AKT1 protein] (PMID 36940862)
- kaempferol inhibits the reaction [APP protein binds to APP protein] (PMID 17323972)
- [kaempferol inhibits the reaction [Lipopolysaccharides co-treated with TNF protein]] which results in increased expression of BAD protein (PMID 36049518)
- kaempferol inhibits the reaction [Doxorubicin promotes the reaction [TP53 protein binds to BAX promoter]] (PMID 22155320)
- kaempferol inhibits the reaction [Doxorubicin results in increased expression of BAX mRNA] (PMID 22155320)
- kaempferol inhibits the reaction [Oxygen deficiency results in decreased expression of BAX protein] (PMID 36940862)
- kaempferol inhibits the reaction [Oxygen deficiency results in increased expression of BCL2 protein] (PMID 36940862)
- kaempferol inhibits the reaction [Doxorubicin results in increased cleavage of CASP3 protein] (PMID 22155320)
- kaempferol inhibits the reaction [Oxygen deficiency results in increased cleavage of CASP3 protein] (PMID 36940862)
- kaempferol promotes the reaction [Sulindac inhibits the reaction [1,2-Dimethylhydrazine results in decreased expression of CASP3 protein]] (PMID 29999212)
- [kaempferol inhibits the reaction [Lipopolysaccharides co-treated with TNF protein]] which results in increased expression of CASP9 protein (PMID 36049518)
- kaempferol inhibits the reaction [Chlorpyrifos results in decreased activity of CAT protein] (PMID 30497708)
- kaempferol inhibits the reaction [Dietary Fats results in decreased activity of CAT protein] (PMID 30372826)
- kaempferol inhibits the reaction [Doxorubicin results in decreased activity of CAT protein] (PMID 22155320)
- kaempferol inhibits the reaction [Oxygen deficiency results in decreased expression of CAT protein] (PMID 37923178)
- kaempferol inhibits the reaction [8-sulfocholecystokinin octapeptide results in increased activity of CCKAR protein] (PMID 24630973)
- kaempferol inhibits the reaction [Oxaliplatin results in increased expression of CCL2 mRNA] (PMID 35574720)
- kaempferol inhibits the reaction [Oxygen deficiency results in increased expression of CCNA2 protein] (PMID 36940862)
- [Oxygen deficiency co-treated with kaempferol co-treated with 2-(4-morpholinyl)-8-phenyl-4H-1-benzopyran-4-one] results in increased expression of CCNA2 protein (PMID 36940862)
- [Oxygen deficiency co-treated with kaempferol] results in increased expression of CCNA2 protein (PMID 36940862)
- [kaempferol co-treated with 2-(4-morpholinyl)-8-phenyl-4H-1-benzopyran-4-one] inhibits the reaction [Oxygen deficiency results in increased expression of CCND1 protein] (PMID 36940862)
- kaempferol inhibits the reaction [Oxygen deficiency results in increased expression of CCND1 mRNA] (PMID 36940862)
- kaempferol inhibits the reaction [Oxygen deficiency results in increased expression of CCND1 protein] (PMID 36940862)
- [kaempferol co-treated with 2-(4-morpholinyl)-8-phenyl-4H-1-benzopyran-4-one] inhibits the reaction [Oxygen deficiency results in increased expression of CDK2 protein] (PMID 36940862)
- kaempferol inhibits the reaction [Oxygen deficiency results in increased expression of CDK2 protein] (PMID 36940862)
- [kaempferol co-treated with 2-(4-morpholinyl)-8-phenyl-4H-1-benzopyran-4-one] inhibits the reaction [Oxygen deficiency results in increased expression of CDK4 protein] (PMID 36940862)
- kaempferol inhibits the reaction [Oxygen deficiency results in increased expression of CDK4 mRNA] (PMID 36940862)
- kaempferol inhibits the reaction [Oxygen deficiency results in increased expression of CDK4 protein] (PMID 36940862)
- [kaempferol inhibits the reaction [Lipopolysaccharides co-treated with TNF protein]] which results in increased expression of CLDN2 protein (PMID 36049518)
- kaempferol inhibits the reaction [Dietary Fats results in decreased expression of CPT1A mRNA] (PMID 30372826)
- kaempferol promotes the reaction [Sulindac inhibits the reaction [1,2-Dimethylhydrazine results in increased expression of CTNNB1 protein]] (PMID 29999212)
- kaempferol results in increased expression of and results in increased activity of CYP1A2 protein (PMID 18421621)
- [kaempferol inhibits the reaction [Lipopolysaccharides co-treated with TNF protein]] which results in increased expression of FGF2 protein (PMID 36049518)
- kaempferol inhibits the reaction [PDGFB protein results in increased expression of FOS mRNA] (PMID 16041643)
- [kaempferol co-treated with 2-(4-morpholinyl)-8-phenyl-4H-1-benzopyran-4-one] inhibits the reaction [Oxygen deficiency results in increased phosphorylation of GSK3B protein] (PMID 36940862)
- kaempferol inhibits the reaction [Chlorpyrifos results in increased expression of GSK3B mRNA] (PMID 30497708)
- kaempferol inhibits the reaction [Oxygen deficiency results in increased expression of GSK3B mRNA] (PMID 36940862)
- kaempferol inhibits the reaction [Oxygen deficiency results in increased phosphorylation of GSK3B protein] (PMID 36940862)
- [kaempferol inhibits the reaction [Lipopolysaccharides co-treated with HIF1A protein]] which results in increased expression of MAPK14 protein (PMID 36049518)
- [kaempferol inhibits the reaction [Lipopolysaccharides co-treated with HIF1A protein]] which results in increased expression of VEGFA protein (PMID 36049518)
- [kaempferol inhibits the reaction [Lipopolysaccharides co-treated with TNF protein]] which results in increased phosphorylation of HSPB1 protein (PMID 36049518)
- [kaempferol inhibits the reaction [Lipopolysaccharides co-treated with TNF protein]] which results in decreased secretion of IL10 protein (PMID 36049518)
- [kaempferol inhibits the reaction [Lipopolysaccharides co-treated with TNF protein]] which results in increased expression of IL6 mRNA (PMID 36049518)
- [kaempferol inhibits the reaction [Lipopolysaccharides co-treated with TNF protein]] which results in increased secretion of IL6 protein (PMID 36049518)
- kaempferol inhibits the reaction [Oxaliplatin results in increased expression of IL6 mRNA] (PMID 35574720)
- kaempferol inhibits the reaction [Oxaliplatin results in increased expression of IL6 protein] (PMID 35574720)
- kaempferol inhibits the reaction [Oxygen deficiency results in increased expression of IL6 protein] (PMID 37923178)
- [kaempferol inhibits the reaction [Lipopolysaccharides co-treated with TNF protein]] which results in increased expression of KDR mRNA (PMID 36049518)
- [kaempferol inhibits the reaction [Lipopolysaccharides co-treated with TNF protein]] which results in increased expression of KDR protein (PMID 36049518)
- kaempferol inhibits the reaction [Doxorubicin results in increased phosphorylation of MAPK1 protein] (PMID 22155320)
- kaempferol inhibits the reaction [PDGFB protein results in increased phosphorylation of MAPK1 protein] (PMID 16041643)
- [kaempferol inhibits the reaction [Lipopolysaccharides co-treated with TNF protein]] which results in increased phosphorylation of MAPK14 protein (PMID 36049518)
- kaempferol inhibits the reaction [Doxorubicin results in increased phosphorylation of MAPK3 protein] (PMID 22155320)
- kaempferol inhibits the reaction [PDGFB protein results in increased phosphorylation of MAPK3 protein] (PMID 16041643)
- kaempferol inhibits the reaction [Chlorpyrifos results in decreased expression of NFE2L2 mRNA] (PMID 30497708)
- [kaempferol inhibits the reaction [Lipopolysaccharides co-treated with TNF protein]] which results in increased expression of NOS3 protein (PMID 36049518)
- [kaempferol inhibits the reaction [Lipopolysaccharides co-treated with TNF protein]] which results in decreased expression of OCLN protein (PMID 36049518)
- kaempferol inhibits the reaction [Doxorubicin results in increased cleavage of PARP1 protein] (PMID 22155320)
- [2-(4-morpholinyl)-8-phenyl-4H-1-benzopyran-4-one co-treated with kaempferol] inhibits the reaction [Oxygen deficiency results in increased expression of PCNA protein] (PMID 36940862)
- kaempferol inhibits the reaction [Oxygen deficiency results in increased expression of PCNA mRNA] (PMID 36940862)
- kaempferol inhibits the reaction [Oxygen deficiency results in increased expression of PCNA protein] (PMID 36940862)
- kaempferol promotes the reaction [Sulindac inhibits the reaction [1,2-Dimethylhydrazine results in increased expression of PCNA protein]] (PMID 29999212)
- kaempferol inhibits the reaction [PDGFB protein results in increased phosphorylation of PLCG1 protein] (PMID 16041643)
- kaempferol inhibits the reaction [Oxygen deficiency results in increased expression of PIK3CG mRNA] (PMID 37923178)
- kaempferol inhibits the reaction [Oxygen deficiency results in increased expression of PIK3CG protein] (PMID 37923178)
- [kaempferol affects the reaction [Lipopolysaccharides co-treated with TNF protein]] which results in increased expression of RELA mRNA (PMID 36049518)
- [kaempferol inhibits the reaction [Lipopolysaccharides co-treated with TNF protein]] which results in increased phosphorylation of RELA protein (PMID 36049518)
- [kaempferol results in decreased activity of SLC16A1 protein] which results in decreased uptake of Sodium Oxybate (PMID 17108059)
- [kaempferol results in decreased activity of SLCO1B1 protein] which results in decreased uptake of Bosentan (PMID 32259555)
- [kaempferol results in decreased activity of SLCO1B1 protein] which results in decreased uptake of Methotrexate (PMID 32259555)
- kaempferol inhibits the reaction [Oxygen deficiency results in decreased expression of SOD1 protein] (PMID 37923178)
- [kaempferol inhibits the reaction [Lipopolysaccharides co-treated with TNF protein]] which results in decreased expression of TJP1 protein (PMID 36049518)
- [kaempferol inhibits the reaction [Lipopolysaccharides co-treated with TNF protein]] which results in increased expression of VEGFA mRNA (PMID 36049518)
- [kaempferol inhibits the reaction [Lipopolysaccharides co-treated with TNF protein]] which results in increased expression of VEGFA protein (PMID 36049518)
- kaempferol inhibits the reaction [Oxaliplatin results in increased expression of TNF mRNA] (PMID 35574720)
- kaempferol inhibits the reaction [Oxaliplatin results in increased expression of TNF protein] (PMID 35574720)
- kaempferol inhibits the reaction [Oxygen deficiency results in increased expression of TNF protein] (PMID 37923178)
- kaempferol inhibits the reaction [Doxorubicin results in increased expression of TP53 mRNA] (PMID 22155320)
- kaempferol inhibits the reaction [Dietary Fats results in decreased expression of UCP1 mRNA] (PMID 30372826)

Effects on cell and tissue processes:
- kaempferol inhibits the reaction [Chlorpyrifos results in increased apoptotic process], in CA3 Region, Hippocampal (PMID 30497708)
- kaempferol inhibits the reaction [Oxygen deficiency results in increased cell population proliferation], in Pulmonary Artery, Myocytes, Smooth Muscle, Cells, Cultured (PMID 36940862)
- kaempferol results in decreased endothelial tube formation, in Intestines, Microvessels, Endothelial Cells (PMID 36049518)
- kaempferol inhibits the reaction [Oxygen deficiency affects erythrocyte homeostasis], in Erythrocytes (PMID 36940862)
- kaempferol inhibits the reaction [Chlorpyrifos results in decreased glutathione peroxidase activity], in Brain (PMID 30497708)
- kaempferol inhibits the reaction [[Chlorpyrifos affects lipid catabolic process] which results in increased abundance of Malondialdehyde], in Brain (PMID 30497708)
- kaempferol inhibits the reaction [Dietary Fats results in increased lipid oxidation], in Serum (PMID 30372826)
- kaempferol inhibits the reaction [[Dietary Fats results in increased lipid oxidation] which results in increased abundance of Thiobarbituric Acid Reactive Substances], in Serum (PMID 30372826)
- kaempferol promotes the reaction [Sulindac inhibits the reaction [1,2-Dimethylhydrazine results in increased lipid oxidation]], in Serum (PMID 29999212)
- kaempferol promotes the reaction [Sulindac inhibits the reaction [[1,2-Dimethylhydrazine results in increased lipid oxidation] which results in increased abundance of Thiobarbituric Acid Reactive Substances]], in Serum (PMID 29999212)
- kaempferol inhibits the reaction [Chlorpyrifos affects memory] (PMID 30497708)
- [kaempferol results in decreased phosphorylation of PDGFRB protein] which results in increased negative regulation of cell population proliferation, in Aorta, Muscle, Smooth, Vascular, Cells, Cultured (PMID 16041643)
- kaempferol inhibits the reaction [Dietary Fats results in increased negative regulation of superoxide dismutase activity], in Erythrocytes (PMID 30372826)
- kaempferol inhibits the reaction [Chlorpyrifos affects neuron cellular homeostasis], in CA1 Region, Hippocampal (PMID 30497708)
- kaempferol results in decreased positive regulation of angiogenesis, in Intestines, Microvessels, Endothelial Cells (PMID 36049518)
- [kaempferol inhibits the reaction [Lipopolysaccharides co-treated with TNF protein]] which results in increased positive regulation of blood vessel endothelial cell migration, in Intestines, Microvessels, Endothelial Cells (PMID 36049518)
- kaempferol inhibits the reaction [PDGFB protein results in increased positive regulation of cell population proliferation], in Aorta, Muscle, Smooth, Vascular, Cells, Cultured (PMID 16041643)
- kaempferol promotes the reaction [Sulindac inhibits the reaction [1,2-Dimethylhydrazine results in increased positive regulation of cellular extravasation]], in Colon, Leukocytes (PMID 29999212)
- kaempferol inhibits the reaction [Oxygen deficiency results in increased positive regulation of inflammatory response], in Lung (PMID 37923178)
- kaempferol inhibits the reaction [Oxygen deficiency results in increased positive regulation of lipid catabolic process], in Lung (PMID 37923178)
- kaempferol inhibits the reaction [PDGFB protein results in increased positive regulation of protein kinase B signaling], in Aorta, Muscle, Smooth, Vascular, Cells, Cultured (PMID 16041643)
- kaempferol results in increased positive regulation of response to drug, in Colon (PMID 29999212)
- [kaempferol results in increased positive regulation of response to drug] which results in increased susceptibility to Sulindac, in Colon (PMID 29999212)
- kaempferol results in decreased proton-transporting ATPase activity, rotational mechanism, in Brain, Mitochondria (PMID 10882397)
- [Quercetin co-treated with kaempferol co-treated with Resveratrol] results in decreased proton-transporting ATPase activity, rotational mechanism, in Brain, Mitochondria (PMID 10882397)
- kaempferol inhibits the reaction [NADP analog results in increased superoxide anion generation], in Myocytes, Smooth Muscle (PMID 25562607)
- kaempferol inhibits the reaction [Chlorpyrifos results in decreased superoxide dismutase activity], in Brain (PMID 30497708)
- [kaempferol inhibits the reaction [Lipopolysaccharides co-treated with TNF protein]] which results in increased tube formation, in Intestines, Microvessels, Endothelial Cells (PMID 36049518)
